EC 2.3.1.75: long-chain-alcohol O-fatty-acyltransferase (BRENDA) (part 2 of 4)
Reaction: acyl-CoA + a long-chain alcohol = CoA + a long-chain ester

Protein in Thraustochytrium roseum: A0A1Z2RWY4, A0A3G1ICG7 [Zhang 2017]
Natural substrates and products in Thraustochytrium roseum: acyl-CoA + a long-chain alcohol -> CoA + a long-chain ester [Zhang 2017]
Substrates and products in Thraustochytrium roseum: acyl-CoA + decanol -> CoA + decanyl acylester [Zhang 2017]; acyl-CoA + dodecanol -> CoA + dodecanyl acylester [Zhang 2017]; acyl-CoA + hexadecanol -> CoA + hexadecanyl acylester [Zhang 2017]; acyl-CoA + octadecanol -> CoA + octadecanyl acylester [Zhang 2017]; arachidonoyl-CoA + hexadecan-1-ol -> CoA + hexadecyl arachidonoate [Zhang 2017]; arachidonoyl-CoA + hexadecanol -> CoA + hexadecyl arachidonoate [Zhang 2017]; decanoyl-CoA + hexadecan-1-ol -> ? [Zhang 2017]; decanoyl-CoA + hexadecanol -> CoA + hexadecyl decanoate [Zhang 2017]; eicosapentaenoyl-CoA + hexadecan-1-ol -> ? [Zhang 2017]; eicosapentaenoyl-CoA + hexadecanol -> CoA + hexadecyl eicosapentaenoate [Zhang 2017]; lauroyl-CoA + hexadecan-1-ol -> ? [Zhang 2017]; lauroyl-CoA + hexadecanol -> CoA + hexadecyl laurate [Zhang 2017]; lauroyl-CoA + hexadecanol -> CoA + hexadecyl laurate (best acyl-CoA substrate) [Zhang 2017]; the recombinant protein purified from Escherichia coli strain Rosetta (DE3) has substantial wax synthase (WS) and lower diacylglycerol acyltransferase (DGAT) activity. Acyl-CoA substrate specificity, overview. TrWSD4 accepts four linear alcohols as substrates and the highest WS activity is observed for octadecanol (C18:0-OH), which is 2fold higher than the activity using decanol as substrate (C10:0-OH) [Zhang 2017]; the recombinant protein purified from Escherichia coli strain Rosetta (DE3) has substantial wax synthase (WS) and lower diacylglycerol acyltransferase (DGAT) activity. Acyl-CoA substrate specificity, overview. TrWSD5 accepts four linear alcohols as substrates and the highest WS activity is observed for octadecanol (C18:0-OH), which is 2fold higher than the activity using decanol as substrate (C10:0-OH) [Zhang 2017]; myristoyl-CoA + hexadecan-1-ol -> ? [Zhang 2017]; myristoyl-CoA + hexadecanol -> CoA + hexadecyl myristate [Zhang 2017]; myristoyl-CoA + hexadecanol -> CoA + hexadecyl myristate (preferred acyl-CoA substrate) [Zhang 2017]; octadecatrienoyl-CoA + hexadecan-1-ol -> ? [Zhang 2017]; octadecatrienoyl-CoA + hexadecanol -> CoA + hexadecyl octadecatrienoate [Zhang 2017]; octanoyl-CoA + hexadecan-1-ol -> ? [Zhang 2017]; octanoyl-CoA + hexadecanol -> CoA + hexadecyl octanoate [Zhang 2017]; palmitoyl-CoA + hexadecan-1-ol -> CoA + hexadecyl palmitate [Zhang 2017]; palmitoyl-CoA + hexadecanol -> CoA + hexadecyl palmitate [Zhang 2017]; stearoyl-CoA + hexadecan-1-ol -> ? [Zhang 2017]; stearoyl-CoA + hexadecanol -> CoA + stearoyl hexadecanate [Zhang 2017]
Activators (+) in Thraustochytrium roseum: NaCl (isoform WSD4 shows maximum enzyme activity at NaCl concentration of 400 mM) [Zhang 2017]; NaCl (isoform WSD5 shows maximum enzyme activity at NaCl concentration of 800 mM) [Zhang 2017]
Inhibitors (-) in Thraustochytrium roseum: oleoyl-CoA (substrate inhibition; substrate inhibition) [Zhang 2017]
KM in Thraustochytrium roseum: kinetics of wax synthase activity, overview [Zhang 2017]; 0.00014 mM for lauroyl-CoA (pH 7.4, 37°C, recombinant enzyme) [Zhang 2017]; 0.00014 mM for lauroyl-CoA (isoform WSD4, at pH 7.4 and 37°C) [Zhang 2017]; 0.00096 mM for decanoyl-CoA (isoform WSD5, at pH 7.4 and 37°C) [Zhang 2017]; 0.001 mM for decanoyl-CoA (pH 7.4, 37°C, recombinant enzyme) [Zhang 2017]; 0.00308 mM for palmitoyl-CoA (pH 7.4, 37°C, recombinant enzyme) [Zhang 2017]; 0.00308 mM for palmitoyl-CoA (isoform WSD4, at pH 7.4 and 37°C) [Zhang 2017]; 0.00394 mM for myristoyl-CoA (pH 7.4, 37°C, recombinant enzyme) [Zhang 2017]; 0.00394 mM for myristoyl-CoA (isoform WSD4, at pH 7.4 and 37°C) [Zhang 2017]; 0.01225 mM for octanoyl-CoA (isoform WSD5, at pH 7.4 and 37°C) [Zhang 2017]; 0.0123 mM for octanoyl-CoA (pH 7.4, 37°C, recombinant enzyme) [Zhang 2017]; 0.0176 mM for decanoyl-CoA (pH 7.4, 37°C, recombinant enzyme) [Zhang 2017]; 0.0176 mM for decanoyl-CoA (isoform WSD4, at pH 7.4 and 37°C) [Zhang 2017]; 0.0185 mM for myristoyl-CoA (pH 7.4, 37°C, recombinant enzyme) [Zhang 2017]; 0.0185 mM for myristoyl-CoA (isoform WSD5, at pH 7.4 and 37°C) [Zhang 2017]; 0.01915 mM for stearoyl-CoA (pH 7.4, 37°C, recombinant enzyme) [Zhang 2017]; 0.01915 mM for stearoyl-CoA (isoform WSD4, at pH 7.4 and 37°C) [Zhang 2017]; 0.02477 mM for palmitoyl-CoA (isoform WSD5, at pH 7.4 and 37°C) [Zhang 2017]; 0.0248 mM for palmitoyl-CoA (pH 7.4, 37°C, recombinant enzyme) [Zhang 2017]; 0.0259 mM for lauroyl-CoA (pH 7.4, 37°C, recombinant enzyme) [Zhang 2017]; 0.02593 mM for lauroyl-CoA (isoform WSD5, at pH 7.4 and 37°C) [Zhang 2017]; 0.02993 mM for octanoyl-CoA (pH 7.4, 37°C, recombinant enzyme) [Zhang 2017]; 0.02993 mM for octanoyl-CoA (isoform WSD4, at pH 7.4 and 37°C) [Zhang 2017]; 0.07587 mM for stearoyl-CoA (isoform WSD5, at pH 7.4 and 37°C) [Zhang 2017]; 0.0759 mM for stearoyl-CoA (pH 7.4, 37°C, recombinant enzyme) [Zhang 2017]; 0.10162 mM for eicosapentaenoyl-CoA (isoform WSD5, at pH 7.4 and 37°C) [Zhang 2017]; 0.1062 mM for eicosapentaenoyl-CoA (pH 7.4, 37°C, recombinant enzyme) [Zhang 2017]; 0.13116 mM for eicosapentaenoyl-CoA (isoform WSD4, at pH 7.4 and 37°C) [Zhang 2017]; 0.1312 mM for eicosapentaenoyl-CoA (pH 7.4, 37°C, recombinant enzyme) [Zhang 2017]; 0.22635 mM for Arachidonoyl-CoA (isoform WSD5, at pH 7.4 and 37°C) [Zhang 2017]; 0.2264 mM for Arachidonoyl-CoA (pH 7.4, 37°C, recombinant enzyme) [Zhang 2017]; 0.28086 mM for octadecatrienoyl-CoA (isoform WSD4, at pH 7.4 and 37°C) [Zhang 2017]
KM in Thraustochytrium roseum: 0.2809 mM for octadecatrienoyl-CoA (pH 7.4, 37°C, recombinant enzyme) [Zhang 2017]; 0.28468 mM for octadecatrienoyl-CoA (isoform WSD5, at pH 7.4 and 37°C) [Zhang 2017]; 0.2847 mM for octadecatrienoyl-CoA (pH 7.4, 37°C, recombinant enzyme) [Zhang 2017]; 0.29717 mM for Arachidonoyl-CoA (isoform WSD4, at pH 7.4 and 37°C) [Zhang 2017]; 0.2972 mM for Arachidonoyl-CoA (pH 7.4, 37°C, recombinant enzyme) [Zhang 2017]
kcat in Thraustochytrium roseum: 0.00941 s-1 for decanoyl-CoA (isoform WSD5, at pH 7.4 and 37°C) [Zhang 2017]; 0.0114 s-1 for eicosapentaenoyl-CoA (pH 7.4, 37°C, recombinant enzyme) [Zhang 2017]; 0.0114 s-1 for eicosapentaenoyl-CoA (isoform WSD4, at pH 7.4 and 37°C) [Zhang 2017]; 0.0148 s-1 for Arachidonoyl-CoA (pH 7.4, 37°C, recombinant enzyme) [Zhang 2017]; 0.0148 s-1 for Arachidonoyl-CoA (isoform WSD4, at pH 7.4 and 37°C) [Zhang 2017]; 0.0154 s-1 for decanoyl-CoA (pH 7.4, 37°C, recombinant enzyme) [Zhang 2017]; 0.0154 s-1 for decanoyl-CoA (isoform WSD4, at pH 7.4 and 37°C) [Zhang 2017]; 0.0185 s-1 for octanoyl-CoA (pH 7.4, 37°C, recombinant enzyme) [Zhang 2017]; 0.0185 s-1 for octanoyl-CoA (isoform WSD4, at pH 7.4 and 37°C) [Zhang 2017]; 0.0202 s-1 for lauroyl-CoA (pH 7.4, 37°C, recombinant enzyme) [Zhang 2017]; 0.0202 s-1 for lauroyl-CoA (isoform WSD4, at pH 7.4 and 37°C) [Zhang 2017]; 0.0236 s-1 for octadecatrienoyl-CoA (pH 7.4, 37°C, recombinant enzyme) [Zhang 2017]; 0.0236 s-1 for octadecatrienoyl-CoA (isoform WSD4, at pH 7.4 and 37°C) [Zhang 2017]; 0.0254 s-1 for myristoyl-CoA (pH 7.4, 37°C, recombinant enzyme) [Zhang 2017]; 0.0254 s-1 for myristoyl-CoA (isoform WSD4, at pH 7.4 and 37°C) [Zhang 2017]; 0.032 s-1 for palmitoyl-CoA (pH 7.4, 37°C, recombinant enzyme) [Zhang 2017]; 0.032 s-1 for palmitoyl-CoA (isoform WSD4, at pH 7.4 and 37°C) [Zhang 2017]; 0.0379 s-1 for stearoyl-CoA (pH 7.4, 37°C, recombinant enzyme) [Zhang 2017]; 0.0379 s-1 for stearoyl-CoA (isoform WSD4, at pH 7.4 and 37°C) [Zhang 2017]; 0.0941 s-1 for decanoyl-CoA (pH 7.4, 37°C, recombinant enzyme) [Zhang 2017]; 0.102 s-1 for octanoyl-CoA (pH 7.4, 37°C, recombinant enzyme) [Zhang 2017]; 0.102 s-1 for octanoyl-CoA (isoform WSD5, at pH 7.4 and 37°C) [Zhang 2017]; 0.165 s-1 for Arachidonoyl-CoA (pH 7.4, 37°C, recombinant enzyme) [Zhang 2017]; 0.165 s-1 for Arachidonoyl-CoA (isoform WSD5, at pH 7.4 and 37°C) [Zhang 2017]; 0.242 s-1 for octadecatrienoyl-CoA (pH 7.4, 37°C, recombinant enzyme) [Zhang 2017]; 0.242 s-1 for octadecatrienoyl-CoA (isoform WSD5, at pH 7.4 and 37°C) [Zhang 2017]; 0.243 s-1 for lauroyl-CoA (pH 7.4, 37°C, recombinant enzyme) [Zhang 2017]; 0.243 s-1 for lauroyl-CoA (isoform WSD5, at pH 7.4 and 37°C) [Zhang 2017]; 0.331 s-1 for myristoyl-CoA (pH 7.4, 37°C, recombinant enzyme) [Zhang 2017]; 0.331 s-1 for myristoyl-CoA (isoform WSD5, at pH 7.4 and 37°C) [Zhang 2017]; 0.341 s-1 for palmitoyl-CoA (pH 7.4, 37°C, recombinant enzyme) [Zhang 2017]; 0.341 s-1 for palmitoyl-CoA (isoform WSD5, at pH 7.4 and 37°C) [Zhang 2017]
kcat in Thraustochytrium roseum: 0.498 s-1 for eicosapentaenoyl-CoA (pH 7.4, 37°C, recombinant enzyme) [Zhang 2017]; 0.498 s-1 for eicosapentaenoyl-CoA (isoform WSD5, at pH 7.4 and 37°C) [Zhang 2017]; 0.604 s-1 for stearoyl-CoA (pH 7.4, 37°C, recombinant enzyme) [Zhang 2017]; 0.604 s-1 for stearoyl-CoA (isoform WSD5, at pH 7.4 and 37°C) [Zhang 2017]
kcat/KM in Thraustochytrium roseum: 0.0488 mM-1 s-1 for Arachidonoyl-CoA (isoform WSD4, at pH 7.4 and 37°C) [Zhang 2017]; 0.05 mM-1 s-1 for Arachidonoyl-CoA (pH 7.4, 37°C, recombinant enzyme) [Zhang 2017]; 0.084 mM-1 s-1 for octadecatrienoyl-CoA (pH 7.4, 37°C, recombinant enzyme) [Zhang 2017]; 0.084 mM-1 s-1 for octadecatrienoyl-CoA (isoform WSD4, at pH 7.4 and 37°C) [Zhang 2017]; 0.0866 mM-1 s-1 for eicosapentaenoyl-CoA (isoform WSD4, at pH 7.4 and 37°C) [Zhang 2017]; 0.087 mM-1 s-1 for eicosapentaenoyl-CoA (pH 7.4, 37°C, recombinant enzyme) [Zhang 2017]; 0.618 mM-1 s-1 for octanoyl-CoA (pH 7.4, 37°C, recombinant enzyme) [Zhang 2017]; 0.619 mM-1 s-1 for octanoyl-CoA (isoform WSD4, at pH 7.4 and 37°C) [Zhang 2017]; 0.729 mM-1 s-1 for Arachidonoyl-CoA (isoform WSD5, at pH 7.4 and 37°C) [Zhang 2017]; 0.73 mM-1 s-1 for Arachidonoyl-CoA (pH 7.4, 37°C, recombinant enzyme) [Zhang 2017]; 0.85 mM-1 s-1 for octadecatrienoyl-CoA (pH 7.4, 37°C, recombinant enzyme) [Zhang 2017]; 0.85 mM-1 s-1 for octadecatrienoyl-CoA (isoform WSD5, at pH 7.4 and 37°C) [Zhang 2017]; 0.873 mM-1 s-1 for decanoyl-CoA (isoform WSD4, at pH 7.4 and 37°C) [Zhang 2017]; 0.875 mM-1 s-1 for decanoyl-CoA (pH 7.4, 37°C, recombinant enzyme) [Zhang 2017]; 1.98 mM-1 s-1 for stearoyl-CoA (pH 7.4, 37°C, recombinant enzyme) [Zhang 2017]; 1.98 mM-1 s-1 for stearoyl-CoA (isoform WSD4, at pH 7.4 and 37°C) [Zhang 2017]; 4.69 mM-1 s-1 for eicosapentaenoyl-CoA (pH 7.4, 37°C, recombinant enzyme) [Zhang 2017]; 4.69 mM-1 s-1 for eicosapentaenoyl-CoA (isoform WSD5, at pH 7.4 and 37°C) [Zhang 2017]; 6.44 mM-1 s-1 for myristoyl-CoA (isoform WSD4, at pH 7.4 and 37°C) [Zhang 2017]; 6.45 mM-1 s-1 for myristoyl-CoA (pH 7.4, 37°C, recombinant enzyme) [Zhang 2017]; 7.96 mM-1 s-1 for stearoyl-CoA (pH 7.4, 37°C, recombinant enzyme) [Zhang 2017]; 7.96 mM-1 s-1 for stearoyl-CoA (isoform WSD5, at pH 7.4 and 37°C) [Zhang 2017]; 8.33 mM-1 s-1 for octanoyl-CoA (pH 7.4, 37°C, recombinant enzyme) [Zhang 2017]; 8.33 mM-1 s-1 for octanoyl-CoA (isoform WSD5, at pH 7.4 and 37°C) [Zhang 2017]; 9.37 mM-1 s-1 for lauroyl-CoA (pH 7.4, 37°C, recombinant enzyme) [Zhang 2017]; 9.37 mM-1 s-1 for lauroyl-CoA (isoform WSD5, at pH 7.4 and 37°C) [Zhang 2017]; 10.39 mM-1 s-1 for palmitoyl-CoA (pH 7.4, 37°C, recombinant enzyme) [Zhang 2017]; 10.4 mM-1 s-1 for palmitoyl-CoA (isoform WSD4, at pH 7.4 and 37°C) [Zhang 2017]; 13.7 mM-1 s-1 for palmitoyl-CoA (isoform WSD5, at pH 7.4 and 37°C) [Zhang 2017]; 13.77 mM-1 s-1 for palmitoyl-CoA (pH 7.4, 37°C, recombinant enzyme) [Zhang 2017]
kcat/KM in Thraustochytrium roseum: 17.89 mM-1 s-1 for myristoyl-CoA (pH 7.4, 37°C, recombinant enzyme) [Zhang 2017]; 17.9 mM-1 s-1 for myristoyl-CoA (isoform WSD5, at pH 7.4 and 37°C) [Zhang 2017]; 98.02 mM-1 s-1 for decanoyl-CoA (pH 7.4, 37°C, recombinant enzyme) [Zhang 2017]; 98.3 mM-1 s-1 for decanoyl-CoA (isoform WSD5, at pH 7.4 and 37°C) [Zhang 2017]; 144.29 mM-1 s-1 for lauroyl-CoA (pH 7.4, 37°C, recombinant enzyme) [Zhang 2017]; 146 mM-1 s-1 for lauroyl-CoA (isoform WSD4, at pH 7.4 and 37°C) [Zhang 2017]
Function in Thraustochytrium roseum: evolution (distinct evolutionary origin of Thraustochytrium roseum bifunctional wax ester synthase/acyl-CoA diacylglycerol acyltransferases (WS/DGATs) from that of plant and bacterial WS/DGATs. Both TrWSD4 and TrWSD5 contain the conserved acyltransferase active-site motif (HHXXXDG), whose first histidine residue is substituted to serine and aspartate, respectively) [Zhang 2017]; physiological function (two bifunctional enzymes, TrWSD4 and TrWSD5, from the marine protist Thraustochytrium roseum show wax ester synthase/acyl-CoA:diacylglycerol acyltransferase activity catalyzing wax ester and triacylglycerol synthesis. The WS/DGAT shows both in vitro WS and DGAT activity, it is characterized as unspecific acyltransferase accepting a broad range of acyl-CoAs and fatty alcohols as substrates for WS activity but displaying substrate preference for medium-chain acyl-CoAs. In vivo characterization shows that the WS/DGAT predominantly functions as wax synthase) [Zhang 2017]
Subunits in Thraustochytrium roseum: x * 100000, His6-tagged isoform WSD5, SDS-PAGE [Zhang 2017]; x * 80000, His6-tagged isoform WSD4, SDS-PAGE [Zhang 2017]
pH optimum in Thraustochytrium roseum: 7.4 (assay at) [Zhang 2017]
Temperature optimum in Thraustochytrium roseum: 37 °C [Zhang 2017]; 47 °C [Zhang 2017]
Temperature range in Thraustochytrium roseum: 7-57 °C (activity range, the WS activity of TrWSD4 is gradually increased when the temperature is increased from 7 to 47°C, while it decreases to 92% of the highest enzyme activity when the temperature reaches 57°C. Influence of increasing temperature on saturation curves using palmitoyl-CoA and hexadecanol as substrates, overview) [Zhang 2017]; 7-57 °C (enzyme activity of Isoform WSD4 is gradually increased when the temperature is increased from 7 to 47°C while decrease to 92% of the highest enzyme activity when the temperature reaches 57°C) [Zhang 2017]; 7-57 °C (the lowest WS activity of TrWSD5 is observed at the lowest and the highest temperatures tested in this assay. The enzyme activity of TrWSD5 appears to be stable when the temperature increases from 17 to 47°C. Influence of increasing temperature on saturation curves using palmitoyl-CoA and hexadecanol as substrates, overview) [Zhang 2017]; 17-47 °C (the enzyme activity of isoform WSD5 is stable when the temperature increases from 17 to 47°C) [Zhang 2017]
Cloning in Thraustochytrium roseum: expressed in Escherichia coli Rosetta (DE3) cells and Saccharomyces cerevisiae quadruple mutant H1246 [Zhang 2017]; gene WSD4, phylogenetic analysis, recombinant expression of C-terminally His6-tagged enzyme in Escherichia coli strain Rosetta (DE3), recombinant expression in TAG-deficient Saccharomyces cerevisiae mutant strain H1246 results in the accumulation of wax esters, but not any detectable triacylglycerols (TAGs), indicating a predominant wax synthase (WS) activity in yeast [Zhang 2017]; gene WSD5, phylogenetic analysis, recombinant expression of C-terminally His6-tagged enzyme in Escherichia coli strain Rosetta (DE3), recombinant expression in TAG-deficient Saccharomyces cerevisiae mutant strain H1246 results in the accumulation of wax esters, but not any detectable triacylglycerols (TAGs), indicating a predominant wax synthase (WS) activity in yeast [Zhang 2017]
Purification in Thraustochytrium roseum: Ni2+-affinity column chromatography [Zhang 2017]; recombinant C-terminally His6-tagged enzyme from Escherichia coli strain Rosetta (DE3) by nickel affinity chromatography [Zhang 2017]
Names used in Thraustochytrium roseum: bifunctional WS/DGAT [Zhang 2017]; see also EC 2.3.1.20 [Zhang 2017]; see also EC 2.3.1.75 [Zhang 2017]; TrWSD4 [Zhang 2017]; TrWSD5 [Zhang 2017]; wax ester synthase/acyl-CoA diacylglycerol acyltransferase [Zhang 2017]; wax ester synthase/acyl-CoA:diacylglycerol acyltransferase [Zhang 2017]; WS/DGAT [Zhang 2017]; WS/DGAT (bifunctional enzyme) [Zhang 2017]; WSD4 [Zhang 2017]; WSD4 (isoform) [Zhang 2017]; WSD5 [Zhang 2017]; WSD5 (isoform) [Zhang 2017]

Protein in Homo sapiens: AWAT2 (Q6E213) [Cheng 2004]; AWAT2 (Q6E213) (AWAT2 (Q6E213): MFAT) [Yen 2005a]; AWAT1 (Q58HT5), AWAT2 (Q6E213), DGAT2L6 (Q6ZPD8) (AWAT1 (Q58HT5): AWAT1, i.e. DGA2; X-linked gene AWAT1/DGA2; AWAT1 (Q58HT5): gene DGAT2L3; isozyme DGA2 or AWAT1; AWAT2 (Q6E213): AWAT2, i.e. DC4; X-linked genes AWAT1/DGA2 and AWAT2/DC4; AWAT2 (Q6E213): gene DGAT2L4; isozyme DC4 or AWAT2; DGAT2L6 (Q6ZPD8): gene DGAT2L6; isozyme DC3) [Turkish 2005]; AWAT1 (Q58HT5), AWAT2 (Q6E213) (AWAT1 (Q58HT5): isozyme AWAT1; AWAT2 (Q6E213): isozyme AWAT2) [Holmes 2010]; studied in [Blaner 2017]
Natural substrates and products in Homo sapiens: the enzyme plays an important role in lipid metabolism in human skin, overview [Yen 2005a]; the multifunctional enzyme plays an important role in lipid metabolism in human skin [Yen 2005a]; acyl-CoA + long-chain diacylglycerol -> CoA + long-chain triacylglycerol [Turkish 2005]; acyl-CoA + long-chain fatty alcohol -> CoA + long-chain fatty ester [Turkish 2005]; palmitoyl-CoA + 11-cis-retinol -> 11-cis-retinyl palmitate + CoA [Blaner 2017]
Substrates and products in Homo sapiens: prefers monounsaturated and polyunsaturated C18:1 and C18:2 fatty alcohols over C18:0, and prefers 20:1 fatty alcohol over C20:0. Enzyme prefers shorter chain fatty acyl-CoA substrates and does not discriminate between monounsaturated and polyunsaturated fatty acyl CoA substrates. Enzyme also uses 10, 15, and 20 carbon isoprenoid alcohols [Cheng 2004]; 1,2-hexadecandiol + palmitoyl-CoA -> ? [Yen 2005a]; 1-hexadecanol + palmitoyl-CoA -> CoA + hexadecylpalmitate [Yen 2005a]; substrate specificity, overview, a human skin multifunctional O-acyltransferase that catalyzes the synthesis of acylglycerols, waxes, and retinyl esters, overview, the enzyme catalyzes also the reactions of EC 2.3.1.20 and EC 2.3.1.22 [Yen 2005a]; the multifunctional O-acetyltransferase is catalyzing the reactions of the wax synthase, of the diacylglycerol transferase, EC 2.3.1.20, of the monoacylglycerol transferase, EC 2.3.1.22, and of the acyl-CoA:retinol acyltransferase, EC 2.3.1.76, overview [Yen 2005a]; palmitoyl-CoA + 1,2-hexadecandiol -> ? [Yen 2005a]; palmitoyl-CoA + all-trans-retinol -> ? [Yen 2005a]; palmitoyl-CoA + dioleoylglycerol -> ? [Yen 2005a]; palmitoyl-CoA + hexadecanol -> CoA + hexadecyl palmitate [Yen 2005a]; palmitoyl-CoA + monooleoylglycerol -> ? [Yen 2005a]; cetyl alcohol + oleoyl-CoA -> CoA + cetyloleate [Turkish 2005]; linear long-chain alcohol + oleoyl-CoA -> ? [Turkish 2005]; linear long-chain alcohol + palmitoleoyl-CoA -> ? [Turkish 2005]; linear long-chain alcohol + palmitoyl-CoA -> ? [Turkish 2005]; linear long-chain alcohol + stearoyl-CoA -> ? [Turkish 2005]; AWAT 1 predominantly esterifies long chain, wax alcohols with acyl-CoA-derived fatty acids to produce wax esters, AWAT1 and AWAT2 have very distinct substrate preferences in terms of alcohol chain length and fatty acyl saturation, overview [Turkish 2005]; AWAT 2 predominantly esterifies long chain, wax alcohols with acyl-CoA-derived fatty acids to produce wax esters, AWAT1 and AWAT2 have very distinct substrate preferences in terms of alcohol chain length and fatty acyl saturation, overview, no activity of AWAT2 with 1-decanol [Turkish 2005]; bifunctional enzyme also catalyzing the reaction of EC 2.3.1.20 [Turkish 2005]; substrate specificity of AWAT1, overview, AWAT1 and AWAT2 have very distinct substrate preferences in terms of alcohol chain length and fatty acyl saturation and predominantly esterify long chain alcohols with acyl-CoA-derived fatty acids to produce wax esters, bifunctional enzyme also catalyzing the reaction of EC 2.3.1.20 [Turkish 2005]
Substrates and products in Homo sapiens: substrate specificity of AWAT2, overview, AWAT1 and AWAT2 have very distinct substrate preferences in terms of alcohol chain length and fatty acyl saturation and predominantly esterify long chain alcohols with acyl-CoA-derived fatty acids to produce wax esters, bifunctional enzyme also catalyzing the reaction of EC 2.3.1.20 [Turkish 2005]; oleoyl-CoA + (9Z)-hexadec-9-en-1-ol -> CoA + (9Z)-hexadec-9-en-1-yl (9Z)-octadec-9-enoate [Turkish 2005]; oleoyl-CoA + 1-decanol -> CoA + decyl oleate [Turkish 2005]; oleoyl-CoA + 1-octadecanol -> CoA + octadecyl oleate [Turkish 2005]; oleoyl-CoA + cetyl alcohol -> CoA + cetyl oleate [Turkish 2005]; oleoyl-CoA + decanol -> CoA + decyl oleate [Turkish 2005]; oleoyl-CoA + eicosanol -> CoA + icosyl (9Z)-octadec-9-enoate [Turkish 2005]; oleoyl-CoA + oleic alcohol -> CoA + (9Z)-octadec-9-en-1-yl (9Z)-octadec-9-enoate [Turkish 2005]; palmitoleoyl-CoA + cetyl alcohol -> CoA + cetyl palmitoleate [Turkish 2005]; palmitoleyl alcohol + oleoyl-CoA -> CoA + palmitoleyl oleate [Turkish 2005]; palmitoyl-CoA + cetyl alcohol -> CoA + cetyl palmitate [Turkish 2005]; stearoyl-CoA + cetyl alcohol -> CoA + cetyl stearate [Turkish 2005]
Metals and ions in Homo sapiens: Mg2+ [Yen 2005a, Turkish 2005]
Specific activity in Homo sapiens: substrate specificity, overview [Turkish 2005]
Localisation in Homo sapiens: membrane [Yen 2005a]; microsome [Turkish 2005]
Source tissue in Homo sapiens: skin [Cheng 2004, Blaner 2017]; adipose tissue [Yen 2005a]; liver (very low expression level) [Yen 2005a]; lung [Yen 2005a]; lung (very low expression level) [Yen 2005a]; pancreas (very low expression level) [Yen 2005a]; skin (predominantly) [Yen 2005a]; skin (high expression level) [Yen 2005a]; testis [Yen 2005a]; testis (very low expression level) [Yen 2005a]; tissue distribution of DC3 expression, overview [Turkish 2005]; tissue distribution of DC4 expression, overview [Turkish 2005]; tissue distribution of DGA2 expression, overview [Turkish 2005]; skin (predominant expression) [Turkish 2005]; skin (predominant expression of AWAT1) [Turkish 2005]; skin (predominant expression of AWAT2) [Turkish 2005]; Mueller cell [Blaner 2017]; retina [Blaner 2017]
Subunits in Homo sapiens: x * 37759, AWAT1, sequence calculation [Holmes 2010]; x * 38094, AWAT2, sequence calculation [Holmes 2010]; predicted secondary and transmembrane structures of isozyme AWAT1, overview [Holmes 2010]; predicted secondary and transmembrane structures of isozyme AWAT2, overview [Holmes 2010]
Molecular weight in Homo sapiens: 37759 Da (x * 37759, AWAT1, sequence calculation) [Holmes 2010]; 38094 Da (x * 38094, AWAT2, sequence calculation) [Holmes 2010]
pH optimum in Homo sapiens: 7.4 (assay at) [Yen 2005a]; 7.5 (assay at) [Turkish 2005]
Temperature optimum in Homo sapiens: 25 °C (assay at) [Yen 2005a]; 37 °C (assay at) [Yen 2005a, Turkish 2005]
pI in Homo sapiens: 9.1 (AWAT1, sequence calculation) [Holmes 2010]; 9.4 (AWAT2, sequence calculation) [Holmes 2010]
Cloning in Homo sapiens: chromosomal location, expression of the FLAG-tagged enzyme in Spodoptera frugiperda Sf9 cells and in COS-7 cells [Yen 2005a]; MFAT, DNA and amino acid sequence determination and analysis, localized on the X chromosome, expression of the N-terminally FLAG-tagged enzyme in Spodoptera frugierda Sf9 cells using the baculovirus transfection system, or in COS-7 cells [Yen 2005a]; gene AWAT1, i.e. DGA2, location on the X chromosome Xq13.1, DNA and amino acid sequence determination and analysis, expression analysis, expression in Saccharomyces cerevisiae [Turkish 2005]; gene DC3, DNA and amino acid sequence determination and analysis, genetic organization and phylogenetics, expression in Saccharomyces cerevisiae [Turkish 2005]; gene DC4, DNA and amino acid sequence determination and analysis, genetic organization and phylogenetics, expression in Saccharomyces cerevisiae [Turkish 2005]; gene DC4, i.e. AWAT2, location on the X chromosome Xq13.1, DNA and amino acid sequence determination and analysis, expression analysis, expression in Saccharomyces cerevisiae [Turkish 2005]; gene DGAT2, DNA and amino acid sequence determination and analysis, genetic organization and phylogenetics, expression in Saccharomyces cerevisiae [Turkish 2005]; isozyme AWAT1, DNA and amino acid sequence determination and analysis, sequence comparisons and phylogenetic analysis [Holmes 2010]; isozyme AWAT2, DNA and amino acid sequence determination and analysis, sequence comparisons and phylogenetic analysis [Holmes 2010]
Names used in Homo sapiens: acyl-CoA:fatty acyl alcohol acyltransferase [Yen 2005a]; MFAT [Yen 2005a, Blaner 2017]; cf. EC 2.3.1.20 and EC 2.3.1.22, the enzyme belongs to the acyl-CoA:diacylglycerol acyltransferase 2/acyl-CoA:monoacylglycerol acyltransferase, MGAT, gene family [Yen 2005a]; the enzyme belongs to the acyl-CoA:diacylglycerol acyltransferase 2/acyl-CoA:monoacylglycerol acyltransferase, MGAT, gene family [Yen 2005a]; multifunctional O-acyltransferase [Yen 2005a, Blaner 2017]; wax synthase [Yen 2005a]; acyl-CoA wax alcohol acyltransferase [Turkish 2005]; acyl-CoA wax alcohol acyltransferases [Turkish 2005]; AWAT [Turkish 2005]; AWAT 1 [Turkish 2005]; AWAT 2 [Turkish 2005]; cf. EC 2.3.1.20, the enzyme belongs to the acyl-CoA:diacylglycerol acyltransferase, DGAT, 2 gene superfamily [Turkish 2005]; the enzyme belongs to the diacylglycerol acyltransferase 2, DGAT2, gene superfamily, cf. EC 2.3.1.20 [Turkish 2005]; acyl CoA wax alcohol acyltransferase 1 [Holmes 2010]; acyl CoA wax alcohol acyltransferase 2 [Holmes 2010]; AWAT1 [Holmes 2010]; AWAT2 [Holmes 2010, Blaner 2017]; the enzyme belongs to the AGAT superfamily [Holmes 2010]; acyl-CoA wax alcohol acyltransferase 2 [Blaner 2017]; acyl-CoA:retinol acyltransferase [Blaner 2017]; ArAT [Blaner 2017]

Protein in Simmondsia chinensis: studied in [Wu 1981, Garver 1992, Miklaszewska 2016, Iven 2016]; Q9XGY6 [Lardizabal 2000]
Natural substrates and products in Simmondsia chinensis: cis-11-eicosenol + acetyl-CoA -> cis-11-eicosenyl acetate + CoA [Wu 1981]; acyl-CoA + a long-chain alcohol -> CoA + a long-chain ester [Miklaszewska 2016, Iven 2016]
Substrates and products in Simmondsia chinensis: eicosanoyl-CoA + cis-11-eicosenol -> cis-11-eicosenyl eicosanoate + CoA (cis-11-eicosenol is the best acceptor) [Wu 1981]; eicosanoyl-CoA + cis-13-eicosenol -> cis-13-eicosenyl eicosanoate + CoA [Wu 1981]; eicosanoyl-CoA + cis-9-octadecenol -> cis-9-octadecenyl eicosanoate + CoA [Wu 1981]; eicosanoyl-CoA + decanol -> decanyl eicosanoate + CoA (low activity) [Wu 1981]; eicosanoyl-CoA + docosanol -> docosanyl eicosanoate + CoA (low activity) [Wu 1981]; eicosanoyl-CoA + dodecanol -> dodecanyl eicosanoate + CoA [Wu 1981]; eicosanoyl-CoA + eicosanol -> eicosanyl eicosanoate + CoA (low activity) [Wu 1981]; eicosanoyl-CoA + hexadecanol -> hexadecanyl eicosanoate + CoA [Wu 1981]; eicosanoyl-CoA + octadecanol -> octadecanyl eicosanoate + CoA (low activity) [Wu 1981]; eicosanoyl-CoA + tetradecanol -> tetradecanyl eicosanoate + CoA [Wu 1981]; eicosanoyl-CoA can be replaced by stearoyl-CoA or cis-11-eicosenoyl-CoA with equal reactivity [Wu 1981]; eicosenoyl-CoA + docosenol => docosenyl eicosenoate + CoA [Garver 1992]; octadecenoyl-CoA + dodecanol => dodecanyl octadecanoate + CoA [Garver 1992]; eicosenoyl-CoA + octadecenol -> octadecenyl eicosenoate + CoA (best substrates) [Lardizabal 2000]; substrate specificity, overview [Lardizabal 2000]; eicosenoyl-CoA + docosenol -> docosenyl eicosenoate + CoA (high activity) [Miklaszewska 2016]; eicosenoyl-CoA + dodecanol -> dodecyl eicosenoate + CoA (high activity) [Miklaszewska 2016]; eicosenoyl-CoA + hexadecanol -> hexadecanyl eicosenate + CoA (high activity) [Miklaszewska 2016]; eicosenoyl-CoA + tetradecanol -> tetradecyl eicosenoate + CoA (high activity) [Miklaszewska 2016]; linoleoyl-CoA + dodecanol -> dodecyl linoleate + CoA (high activity) [Miklaszewska 2016]; linoleoyl-CoA + hexadecanol -> hexadecanyl linoleate + CoA (high activity) [Miklaszewska 2016]; linoleoyl-CoA + tetradecanol -> tetradecyl linoleate + CoA (high activity) [Miklaszewska 2016]; linoleoyl-CoA + tetradecanol -> tetradecyl linoleate + CoA (second highest activity) [Miklaszewska 2016]; myristoyl-CoA + docosenol -> docosenyl myristate + CoA [Miklaszewska 2016]; myristoyl-CoA + eicosenol -> eicosenyl myristate + CoA (highest activity) [Miklaszewska 2016]; myristoyl-CoA + hexadecanol -> hexadecanyl myristate + CoA (high activity) [Miklaszewska 2016]; myristoyl-CoA + hexadecenol -> hexadecenyl myristate + CoA (high activity) [Miklaszewska 2016]; myristoyl-CoA + linolenyl alcohol -> linolenoyl myristate + CoA (high activity) [Miklaszewska 2016]
Substrates and products in Simmondsia chinensis: myristoyl-CoA + linoleyl alcohol -> linoleoyl myristate + CoA (high activity) [Miklaszewska 2016]; myristoyl-CoA + octadecanol -> octadecyl myristate + CoA (high activity) [Miklaszewska 2016]; myristoyl-CoA + octadecenol -> octadecenyl myristate + CoA (high activity) [Miklaszewska 2016]; myristoyl-CoA + phytol -> phytyl myristate + CoA [Miklaszewska 2016]; myristoyl-CoA + tetracosenol -> tetracosenyl myristate + CoA [Miklaszewska 2016]; oleoyl-CoA + tetradecanol -> tetradecyl oleate + CoA (high activity) [Miklaszewska 2016]; palmitoyl-CoA + eicosenol -> eicosenyl palmitate + CoA (high activity) [Miklaszewska 2016]; palmitoyl-CoA + hexadecanol -> hexadecanyl palmitate + CoA (high activity) [Miklaszewska 2016]; palmitoyl-CoA + hexadecenol -> hexadecenyl palmitate + CoA [Miklaszewska 2016]; palmitoyl-CoA + octadecanol -> octadecyl palmitate + CoA (high activity) [Miklaszewska 2016]; palmitoyl-CoA + octadecenol -> octadecenyl palmitate + CoA (high activity) [Miklaszewska 2016]; stearoyl-CoA + tetradecanol -> tetradecyl stearate + CoA (high activity) [Miklaszewska 2016]; oleoyl-CoA + oleyl alcohol -> oleyl oleate + CoA [Iven 2016]
Cofactors in Simmondsia chinensis: ATP (activation) [Wu 1981]; CTP (activation) [Wu 1981]; UTP (activation) [Wu 1981]
Metals and ions in Simmondsia chinensis: no influence of NaCl or KCl up to 20 mM [Wu 1981]
Activators (+) in Simmondsia chinensis: bovine serum albumin (defatted, 2fold activation in crude enzyme extract at concentration below 5 mg/ml, inhibition above) [Wu 1981]; GTP (activation) [Wu 1981]; bovine serum albumin (highest activity in the presence of 0.6 mg bovine serum albumin) [Miklaszewska 2016]
Inhibitors (-) in Simmondsia chinensis: bovine serum albumin (above 5 mg/ml) [Wu 1981]; Polyvinylpyrrolidone (slight inhibition) [Wu 1981]
Localisation in Simmondsia chinensis: microsome [Lardizabal 2000]; membrane [Miklaszewska 2016]
Source tissue in Simmondsia chinensis: cotyledon (fat pad) [Wu 1981]; cotyledon [Garver 1992]; embryo (developing) [Lardizabal 2000]
Variants in Simmondsia chinensis: cloned cDNA is expressed in transgenic Arabidopsis thaliana plants, in combination with cDNAs encoding the jojoba fatty acyl-CoA reductase and a beta-ketoacyl-CoA synthase from Lunaria annua under a seed specific promotor, highly enhanced wax content in transgenic seeds [Lardizabal 2000]
Subunits in Simmondsia chinensis: x * 30000, SDS-PAGE [Lardizabal 2000]
Molecular weight in Simmondsia chinensis: amino acid sequence analysis and alignment [Lardizabal 2000]; 30000 Da (x * 30000, SDS-PAGE) [Lardizabal 2000]; 40000 Da (gel filtration) [Lardizabal 2000]
pH optimum in Simmondsia chinensis: 8-8.1 [Wu 1981]; 8 [Garver 1992]; pI: 9.8 [Lardizabal 2000]; 7 (the activity of the enzyme gradually increases with the raise of buffer pH reaching the maximum at pH around 7.0) [Miklaszewska 2016]
Temperature optimum in Simmondsia chinensis: 30 °C (assay at) [Wu 1981]; 30-40 °C [Garver 1992]; 35 °C [Miklaszewska 2016]
Thermal stability in Simmondsia chinensis: no improvement of heat-stability by polyvinylpyrrolidone [Wu 1981]; 25 °C (reduced stability) [Wu 1981]; 50 °C (10 min, complete inactivation) [Wu 1981]
Stability in Simmondsia chinensis: no improvement of heat-stability by polyvinylpyrrolidone [Wu 1981]; wax esters formation is not observed in citrate buffer with pH below 5.5. The enzyme activity at pH 6.0 is higher in citrate buffer than in p-buffer [Miklaszewska 2016]
Storage in Simmondsia chinensis: 0°C, fairly stable [Wu 1981]; 4°C, 2-3 h stable [Wu 1981]
Cloning in Simmondsia chinensis: cloning of cDNA, DNA sequence analysis, construction of plasmid to express the cDNA in transgenic Arabidopsis thaliana plants [Lardizabal 2000]; expressed in Saccharomyces cerevisiae quadruple mutant strain H1246 [Miklaszewska 2016]; expressed in seeds of Arabidopsis thaliana and Camelina sativa [Iven 2016]
Purification in Simmondsia chinensis: partially [Lardizabal 2000]
Application in Simmondsia chinensis: agriculture (transgenic plants expressing the enzyme allow the production of long-chain liquid waxes at reasonable cost for use in commercial applications) [Lardizabal 2000]
Names used in Simmondsia chinensis: acyl-CoA:alcohol transacylase [Wu 1981, Garver 1992]; fatty acyl-coenzyme A:fatty alcohol acyltransferase [Lardizabal 2000]; wax synthase [Miklaszewska 2016]; wax ester synthase [Iven 2016]

References:
[Wu 1981] Wu, X.Y.; Moreau, R.A.; Stumpf, P.K. Studies of biosynthesis of waxes by developing jojoba seed: III. Biosynthesis of wax esters from acetyl-CoA and long-chain alcohols (1981), Lipids, 16, 897-902.
[Garver 1992] Garver, W.S.; Kemp, J.D.; Kuehn, G.D. A high-performance liquid chromatography-based radiometric assay for acyl-CoA:alcohol transacylase from jojoba (1992), Anal. Biochem., 207, 335-340.
[Lardizabal 2000] Lardizabal, K.D.; Metz, J.G.; Sakamoto, T.; Hutton, W.C.; Pollard, M.R.; Lassner, M.W. Purification of a jojoba embryo wax synthase, cloning of its cDNA, and production of high levels of wax in seeds of transgenic Arabidopsis (2000), Plant Physiol., 122, 645-655.
[Cheng 2004] Cheng, J.B.; Russell, D.W. Mammalian wax biosynthesis. II. Expression cloning of wax synthase cDNAs encoding a member of the acyltransferase enzyme family (2004), J. Biol. Chem., 279, 37798-37807.
[Yen 2005a] Yen, C.L.; Brown Iv, C.H.; Monetti, M.; Farese, R.V., Jr. A human skin multifunctional O-acyltransferase that catalyzes the synthesis of acylglycerols, waxes, and retinyl esters (2005), J. Lipid Res., 46, 2388-2397.
[Turkish 2005] Turkish, A.R.; Henneberry, A.L.; Cromley, D.; Padamsee, M.; Oelkers, P.; Bazzi, H.; Christiano, A.M.; Billheimer, J.T.; Sturley, S.L. Identification of two novel human acyl-CoA wax alcohol acyltransferases: members of the diacylglycerol acyltransferase 2 (DGAT2) gene superfamily (2005), J. Biol. Chem., 280, 14755-14764.
[Holmes 2010] Holmes, R. Comparative genomics and proteomics of vertebrate diacylglycerol acyltransferase (DGAT), acyl CoA wax alcohol acyltransferase (AWAT) and monoacylglycerol acyltransferase (MGAT) (2010), Comp. Biochem. Physiol. D, 5, 45-54.
[Miklaszewska 2016] Miklaszewska, M.; Banas, A. Biochemical characterization and substrate specificity of jojoba fatty acyl-CoA reductase and jojoba wax synthase (2016), Plant Sci., 249, 84-92 .
[Zhang 2017] Zhang, N.; Mao, Z.; Luo, L.; Wan, X.; Huang, F.; Gong, Y. Two bifunctional enzymes from the marine protist Thraustochytrium roseum biochemical characterization of wax ester synthase/acyl-CoA diacylglycerol acyltransferase activity catalyzing wax ester and triacylglycerol synthesis (2017), Biotechnol. Biofuels, 10, 185 .
[Blaner 2017] Blaner, W. Acyl-CoA wax alcohol acyltransferase 2 Its regulation and actions in support of color vision (2017), J. Lipid Res., 58, 633-635 .
[Iven 2016] Iven, T.; Hornung, E.; Heilmann, M.; Feussner, I. Synthesis of oleyl oleate wax esters in Arabidopsis thaliana and Camelina sativa seed oil (2016), Plant Biotechnol. J., 14, 252-259 .